chchd10 (ZFIN:ZDB-GENE-040426-1753)
GO-CAM causal activity model. Organism: Danio rerio.

Annotated activities:
- chchd10 acts causally upstream of or within axonogenesis [PMID 29315381]
- chchd10 acts causally upstream of or within skeletal myofibril assembly [PMID 29315381]